Reactions and enzymes of one metabolic pathway
1. 4,4-dimethyl-5alpha-cholesta-8,24-dien-3beta-ol + NADP+ = 4,4-dimethyl-5alpha-cholesta-8,14,24-trien-3beta-ol + NADPH + H+
   enzyme: DELTA14-sterol reductase (EC 1.3.1.70) [Homo sapiens TM7SF2, LBR; Mus musculus Tm7sf2, Lbr; Saccharomyces cerevisiae S288C ERG24; Arabidopsis thaliana FK]
   note: This enzyme acts on a range of steroids with a 14(15)-double bond.; natural substrates
   ids: KEGG R05639; MetaCyc RXN66-306; BRENDA BR29447
2. 5alpha-cholest-7-en-3beta-ol + NADP+ = 5alpha-cholesta-7,24-dien-3beta-ol + NADPH + H+
   enzyme: DELTA24-sterol reductase (EC 1.3.1.72) [Homo sapiens DHCR24; Mus musculus Dhcr24; Arabidopsis thaliana DIM]
   note: natural substrates
   ids: KEGG R05703; MetaCyc RXN66-321; BRENDA BR29448
3. 5alpha-cholest-7-en-3beta-ol + 2 ferrocytochrome b5 + O2 + 2 H+ = cholesta-5,7-dien-3beta-ol + 2 ferricytochrome b5 + 2 H2O
   enzyme: DELTA7-sterol 5(6)-desaturase (EC 1.14.19.20) [Homo sapiens SC5D; Mus musculus Sc5d; Saccharomyces cerevisiae S288C ERG3; Arabidopsis thaliana STE1, HDF7]
   note: natural substrates
   ids: KEGG R07215; MetaCyc 1.14.21.6-RXN; SABIO-RK 14442; BRENDA BS258666,BS432737
4. cholesterol + NADP+ = cholesta-5,7-dien-3beta-ol + NADPH + H+
   enzyme: 7-dehydrocholesterol reductase (EC 1.3.1.21) [Homo sapiens DHCR7; Mus musculus Dhcr7; Arabidopsis thaliana DWF5]
   note: natural substrates
   ids: KEGG R01456; MetaCyc RXN66-323; SABIO-RK 1634; BRENDA BR33764
5. cholesterol + O2 + NADPH + H+ = cholesta-5,7-dien-3beta-ol + NADP+ + 2 H2O
   enzyme: cholesterol 7-desaturase (EC 1.14.19.21)
   note: natural substrates
   ids: MetaCyc RXN-16379; BRENDA BR51371
6. 2 (2E,6E)-farnesyl diphosphate = diphosphate + presqualene diphosphate
   enzyme: presqualene diphosphate synthase (EC 2.5.1.103); squalene synthase (EC 2.5.1.21) [Homo sapiens FDFT1; Mus musculus Fdft1; Saccharomyces cerevisiae S288C ERG9; Arabidopsis thaliana SQS1]; 4,4'-diapophytoene synthase (EC 2.5.1.96)
   note: first step of two-step reaction (R06223, R00702+R02872)   first step of two-step reaction (R07652, R00702+R09793); This reaction is catalyzed by the presqualene diphosphate synthase (SSL-1) enzyme of the green alga |FRAME: TAX-869301|. However, it is also a partial reaction catalyzed by two different enzymes - |FRAME:RXN-13162 "EC 2.5.1.21, squalene synthase"| and |FRAME: RXN-12321 "EC 2.5.1.96, 4,4'-diapophytoene synthase"|. The product, |FRAME: CPD-465|, is only fromed by the presqualene diphosphate synthase of |FRAME: TAX-38881|. In the other two cases, it is never released from the enzyme and is directly converted to the final product, squalene and 4,4'-diapophytoene, respectively.; natural substrates
   ids: KEGG R00702; MetaCyc RXN-12263; SABIO-RK 1080; BRENDA BR49808
7. zymosterone + NADPH = zymosterol + NADP+
   enzyme: 3beta-hydroxysteroid 3-dehydrogenase (EC 1.1.1.270) [Homo sapiens HSD3B1, AKR1C1, HSD17B7, DHRS11; Mus musculus Hsd3b1, Hsd3b4, Hsd3b5, Hsd17b7, Dhrs11; Saccharomyces cerevisiae S288C ERG27]; 3(or 17)beta-hydroxysteroid dehydrogenase (EC 1.1.1.51) [Homo sapiens AKR1C1, AKR1C2, AKR1C4, HSD17B1; Mus musculus Hsd17b1]; 17beta-estradiol 17-dehydrogenase (EC 1.1.1.62) [Homo sapiens AKR1C1, AKR1C2, AKR1C3, AKR1C4, HSD17B11, HSD17B12, HSD17B13, HSD17B1, HSD17B2, HSD17B3, HSD17B7, HSD17B8; Mus musculus Hsd17b11, Hsd17b12, Hsd17b13, Hsd17b1, Hsd17b2, Hsd17b3, Hsd17b7, Hsd17b8, Dhrs11, Hsd17b6, Hsd17b10]
   note: natural substrates
   ids: MetaCyc RXN66-319; BRENDA BS374946
8. 5alpha-cholesta-8,24-dien-3beta-ol = 5alpha-cholesta-7,24-dien-3beta-ol
   enzyme: cholestenol DELTA-isomerase (EC 5.3.3.5) [Homo sapiens EBP; Mus musculus Ebp; Arabidopsis thaliana At1g20050]
   note: natural substrates
   ids: KEGG R04804; MetaCyc RXN66-320; SABIO-RK 4455; BRENDA BS399747
9. 4alpha-carboxy-4beta-methyl-5alpha-cholesta-8,24-dien-3beta-ol + NADP+ = 3-dehydro-4-methylzymosterol + NADPH + CO2
   enzyme: 3beta-hydroxysteroid-4alpha-carboxylate 3-dehydrogenase (decarboxylating) (EC 1.1.1.170) [Homo sapiens NSDHL; Mus musculus Nsdhl; Saccharomyces cerevisiae S288C ERG26; Arabidopsis thaliana 3BETAHSD/D3]
   note: natural substrates
   ids: KEGG R07494; MetaCyc RXN66-313; BRENDA BS422640
10. 4alpha-carboxy-5alpha-cholesta-8,24-dien-3beta-ol + NADP+ = 5alpha-cholesta-8,24-dien-3-one + NADPH + CO2
   enzyme: 3beta-hydroxysteroid-4alpha-carboxylate 3-dehydrogenase (decarboxylating) (EC 1.1.1.170) [Homo sapiens NSDHL; Mus musculus Nsdhl; Saccharomyces cerevisiae S288C ERG26; Arabidopsis thaliana 3BETAHSD/D3]
   note: natural substrates
   ids: MetaCyc RXN66-318; BRENDA BS422642
11. 4alpha-methylzymosterol + NADP+ = 3-dehydro-4-methylzymosterol + NADPH + H+
   enzyme: 3beta-hydroxysteroid 3-dehydrogenase (EC 1.1.1.270) [Homo sapiens HSD3B1, AKR1C1, HSD17B7, DHRS11; Mus musculus Hsd3b1, Hsd3b4, Hsd3b5, Hsd17b7, Dhrs11; Saccharomyces cerevisiae S288C ERG27]
   note: natural substrates
   ids: KEGG R07495; MetaCyc RXN66-314; BRENDA BS422645
12. squalene + [reduced NADPH-hemoprotein reductase] + O2 = (3S)-2,3-epoxy-2,3-dihydrosqualene + [oxidized NADPH-hemoprotein reductase] + H2O
   enzyme: squalene monooxygenase (EC 1.14.14.17) [Homo sapiens SQLE; Mus musculus Sqle; Saccharomyces cerevisiae S288C ERG1; Arabidopsis thaliana SQE5, SQE6, SQE4, SQE1, SQE2, SQE3]
   note: natural substrates, generic, protein
   ids: KEGG R02874; BRENDA BR40381
13. lanosterol + [reduced NADPH-hemoprotein reductase] + O2 = 4,4-dimethyl-5alpha-cholesta-8,14,24-trien-3beta-ol + formate + [oxidized NADPH-hemoprotein reductase] + H2O
   enzyme: sterol 14alpha-demethylase (EC 1.14.14.154) [Homo sapiens CYP51A1; Mus musculus Cyp51a1; Saccharomyces cerevisiae S288C ERG11; Arabidopsis thaliana CYP51G1]
   note: natural substrates, generic, protein
   ids: KEGG R05640; BRENDA BS186735
14. presqualene diphosphate + NADPH + H+ = squalene + diphosphate + NADP+
   enzyme: no enzyme assigned; presqualene diphosphate synthase (EC 2.5.1.103); squalene synthase (EC 2.5.1.21) [Homo sapiens FDFT1; Mus musculus Fdft1; Saccharomyces cerevisiae S288C ERG9; Arabidopsis thaliana SQS1]; Botryococcus squalene synthase (EC 1.3.1.96); botryococcene synthase (EC 1.3.1.97)
   note: second step of two-step reaction (R06223, R00702+R02872)   following after R00702; This reaction is part of the overall reaction (see |FRAME:RXN-13162| catalyzed by squalene synthase which occurs in two steps:  1) |FRAME:RXN-12263|  2) presqualene diphosphate + NADPH = squalene + diphosphate + NADP (this reaction); natural substrates
   ids: KEGG R02872; MetaCyc RXN-13724,RXN66-281; BRENDA BR48481
15. (3S)-2,3-epoxy-2,3-dihydrosqualene = lanosterol
   enzyme: squalene-hopene cyclase (EC 5.4.99.17); Lanosterol synthase (EC 5.4.99.7) [Homo sapiens LSS; Mus musculus Lss; Saccharomyces cerevisiae S288C ERG7; Arabidopsis thaliana LAS1]
   note: natural substrates
   ids: KEGG R03199; MetaCyc LANOSTEROL-SYNTHASE-RXN; SABIO-RK 3027; BRENDA BR254
Gene names in square brackets are Swiss-Prot proteins with that EC number.

Pathway: cholesterol biosynthesis (BRENDA pathway; reactions matched in BKMS-react)